TRMT2B (Homo sapiens): relations recorded in HumanCyc
The pairs below are inferred automatically from reactions and complexes. Any citations are for those, not for the pair itself.

TRMT2B catalyses a step that follows the step catalysed by MAT1A [PMID 9175157]; MAT2A [PMID 9175157]; MAT2B [PMID 9175157].
TRMT2B catalyses a step that precedes the step catalysed by AHCY [PMID 18769049]; AHCYL1; AHCYL2.
TRMT2B controls consumption of S-adenosyl-L-methionine zwitterion.
TRMT2B controls production of S-adenosyl-L-homocysteine zwitterion.